Curated chemical-gene interactions, Comparative Toxicogenomics Database
Organism: Equus caballus

The compound results in decreased activity of protein:
- BCHE (PMID 8961166)

Compound: Levallorphan (MeSH D007977)
